Pathway figure: Cell death-based treatments of melanoma:conventional treatments and new therapeutic strategies
Paper: Cell death-based treatments of melanoma:conventional treatments and new therapeutic strategies. Gianfranco Mattia, et al. Cell Death Dis. 2018 Feb;9(2):112. PMC5833861, Fig. 2
Text mining of the figure suggests these Homo sapiens genes: APC, CD28, CD80, CD86

Caption: a APCs, loaded with antigenic peptides for presentation to the TCR by MHC, are unable to activate T cells in peripheral lymphoid organs through CD80/86:CD28 co-stimulatory signals. This inhibition is due to CTLA-4 sequestration of CD80/86 molecules (left). In tumor microenvironment, PD-L1/L2 expressed by melanoma cells link the co-inhibitory PD-1 molecule on activated T cells limiting their effects against tumor cells. This process can eventually lead to T cell exhaustion and immune escape of tumor cells (right). b T cell activation is obtained either in peripheral lymphoid organs (left) or in the tumor microenvironment (right) by anti-CTLA-4 or anti-PD-1 and anti-PD-L1 or -L2 antibodies, respectively. The abrogation of each immune checkpoint pathway by interruption of CTLA-4:CD80/86 or PD-1:PD-L1/L2 binding restores the immune response against melanoma cells
